A compound

Properties:
Formula: C19H12O4
Exact mass: 304.0736
Mol weight: 304.29

Reactions:
Tetrangomycin <=> this compound + H2O (R06650)
this compound <=> 8-O-Methyltetrangulol (R06651)
this compound <=> 19-Hydroxytetrangulol (R06653)

Pathways:
Biosynthesis of type II polyketide products (map01057)
Biosynthesis of secondary metabolites (map01110)

Classification:
Lipids > PK  Polyketides > PK08 Angucyclines

This compound is Tetrangulol.
KEGG compound C12397

Cross-references:
CAS: 7414-92-8
PubChem: 582787
ChEBI: 32212
J-GLOBAL: J797.618F
